MNXR155586: Diacylglycerol kinase(22:6(4Z,7Z,10Z,13Z,16Z,19Z)/14:0)

Reaction: 1,2-Diacyl-sn-glycerol(22:6(4Z,7Z,10Z,13Z,16Z,19Z)/14:0) + ATP = 1-4,7,10,13,16,19-docosahexaenoyl-2-tetradecanoyl-sn-glycerol-3-phosphate + ADP
Not balanced or not checked.
Compounds:
- 1,2-Diacyl-sn-glycerol(22:6(4Z,7Z,10Z,13Z,16Z,19Z)/14:0) (MNXM1091576; biggM:12dgr226n3140)
- ATP (MNXM3; chebi:30616), C10H12N5O13P3, charge -4, SMILES NC1=NC=NC2=C1N=CN2[C@@H]1O[C@H](COP(=O)([O-])OP(=O)([O-])OP(=O)([O-])[O-])[C@@H](O)[C@H]1O
- 1-4,7,10,13,16,19-docosahexaenoyl-2-tetradecanoyl-sn-glycerol-3-phosphate (MNXM1093583; biggM:pa226n3140)
- ADP (MNXM40333; chebi:456216), C10H12N5O10P2, charge -3, SMILES NC1=NC=NC2=C1N=CN2[C@@H]1O[C@H](COP(=O)([O-])OP(=O)([O-])[O-])[C@@H](O)[C@H]1O

The same reaction in each source database:
- BiGG DAGK_DHA_MYRS_c (Diacylglycerol kinase(22:6(4Z,7Z,10Z,13Z,16Z,19Z)/14:0)): ADP C10H12N5O10P2 + H+ + 1-4,7,10,13,16,19-docosahexaenoyl-2-tetradecanoyl-sn-glycerol-3-phosphate = ATP C10H12N5O13P3 + 1,2-Diacyl-sn-glycerol(22:6(4Z,7Z,10Z,13Z,16Z,19Z)/14:0)
